Lysosomal signalling pathway of AMPK activation by metformin
Metformin Lysosomal Targeting: A Novel Aspect to Be Investigated for Metformin Repurposing in Neurodegenerative Diseases?. Nadia Papini, et al. Int J Mol Sci. 2024 Aug;25(16). PMC11354325, F1

A lysosomal signalling pathway of AMPK activation by metformin. An intricate hub of signalling proteins resides on the lysosome membrane; among them, the Ragulator complex, v-ATPase, γ-secretase, and AMPK can interact with each other, regulating lysosome response to stimuli (A). Metformin binds to PEN2, a subunit of γ-secretase. The metformin-PEN2 complex joins with a cytoplasmic subunit (ATP6AP1) of v-ATPase and inhibits the proton pump. In this condition, axin associates with Ragulator and v-ATPase and recruits LKB1, which activates AMPK by phosphorylation (B). L1-5: Lamtor1-5; MET: metformin

Automatic matches of the figure's words to Homo sapiens gene names (unchecked): PRKAA1, PRKAA2, PRKAB1, PRKAB2, PRKAG1, PRKAG2, PRKAG3, STK11, DNAH8, PSENEN, AXIN1, AXIN2, MET
